Reaction: 1,2-Diacyl-sn-glycerol (1,2-di-(11Z)-octadecenoyl, 18:1(11Z)/18:1(11Z)) + 1-(11Z)-octadecenoyl,2-hexadecanoyl-sn-glycerol 3-phosphate = Triacylglycerol (18:1(11Z)/18:1(11Z)/16:0) + 1-(11E-octadecenoyl)-sn-glycero-3-phosphate
Not balanced or not checked.
Compounds:
- 1,2-Diacyl-sn-glycerol (1,2-di-(11Z)-octadecenoyl, 18:1(11Z)/18:1(11Z)) (MNXM145577; biggM:12dgr18111Z18111Z)
- 1-(11Z)-octadecenoyl,2-hexadecanoyl-sn-glycerol 3-phosphate (MNXM145696; biggM:pa18111Z160)
- Triacylglycerol (18:1(11Z)/18:1(11Z)/16:0) (MNXM728750; biggM:tag18111Z18111Z160)
- 1-(11E-octadecenoyl)-sn-glycero-3-phosphate (MNXM732145; slm:000020617), C21H39O7P, charge -2, SMILES CCCCCC/C=C/CCCCCCCCCC(=O)OC[C@@H](O)COP(=O)([O-])[O-]

The same reaction in each source database:
- BiGG: 1-octadec-11-enoyl-sn-glycerol 3-phosphate + Triacylglycerol (18:1(11Z)/18:1(11Z)/16:0) = 1,2-Diacyl-sn-glycerol (1,2-di-(11Z)-octadecenoyl, 18:1(11Z)/18:1(11Z)) + 1-(11Z)-octadecenoyl,2-hexadecanoyl-sn-glycerol 3-phosphate

Names: Phospholipid: diacylglycerol acyltransferase (16:0)

Source identifiers: BiGG PLDAGAT18111Z18111Z1601
MetaNetX MNXR102928
